Ligand: Docosahexaenoic acid
Organism: Mus musculus

Receptors in cell-cell communication lists:
- Ffar1 (Free fatty acid receptor 1): listed by MEBOCOST; metabolite receptor
- Ffar4 (Free fatty acid receptor 4): listed by MEBOCOST; metabolite receptor; PMID 24005906